Terfenadine
organism not stated, Comparative Toxicogenomics Database, MeSH D016593

Terfenadine results in decreased activity of protein:
- KCNH2 (PMID 12052668)

Interactions in context:
- CYP3A4 protein results in increased metabolism of Terfenadine (PMID 12052668, 9550749)
- [Plant Extracts results in decreased activity of CYP3A4 protein] which results in increased abundance of Terfenadine (PMID 9550749)
- Terfenadine binds to and results in decreased activity of HRH1 protein (PMID 11291777, 12244568)

Effects on cell and tissue processes:
- Terfenadine results in decreased histamine secretion mediated by immunoglobulin (PMID 11291777)
